Gm36723 PMID:28930659
GO-CAM causal activity model. Organism: Mus musculus.
Gene products: Gm36723, Id2, Il12rb2

Activities in causal order:
1. activity of Gm36723 [mutant phenotype: PMID 28930659]
   is causally upstream of or within step 2 (lymphoid progenitor cell differentiation) [mutant phenotype: PMID 28930659] (group 1 ILCs)

2. lymphoid progenitor cell differentiation
   group 1 ILCs

3. activity of Gm36723 [mutant phenotype: PMID 28930659]
   is causally upstream of or within natural killer cell proliferation [mutant phenotype: PMID 28930659]

4. activity of Gm36723 [mutant phenotype: PMID 28930659]
   is causally upstream of or within homeostasis of number of cells [mutant phenotype: PMID 28930659]

5. activity of Gm36723 [mutant phenotype: PMID 28930659]
   is causally upstream of or within cellular response to interleukin-12 [mutant phenotype: PMID 28930659]

6. activity of Gm36723 [mutant phenotype: PMID 28930659]
   is causally upstream of or within natural killer cell differentiation [mutant phenotype: PMID 28930659]

7. activity of Gm36723 [mutant phenotype: PMID 28930659]
   is causally upstream of or within step 8 (gene expression) [mutant phenotype: PMID 28930659]

8. gene expression
   input: Il12rb2 [PMID 28930659]; Id2 [PMID 28930659]

9. activity of Gm36723 [mutant phenotype: PMID 28930659]
   is causally upstream of or within step 10 (protein phosphorylation) [mutant phenotype: PMID 28930659]

10. protein phosphorylation
   Stat4

11. activity of Gm36723 [mutant phenotype: PMID 28930659]
   is causally upstream of or within step 12 (cell maturation) [mutant phenotype: PMID 28930659]

12. cell maturation
   NK cells